Curated chemical-gene interactions, Comparative Toxicogenomics Database
Organism: Rattus norvegicus

Effects on cell and tissue processes:
- the compound inhibits the reaction [NADP results in increased superoxide anion generation], in Aorta, Myocytes, Smooth Muscle (PMID 18801486)
- the compound inhibits the reaction [Ditiocarb inhibits the reaction [Acetylcholine inhibits the reaction [Phenylephrine results in increased vasoconstriction]]], in Aorta (PMID 18801486)
- the compound inhibits the reaction [Ditiocarb inhibits the reaction [Nitric Oxide inhibits the reaction [Phenylephrine results in increased vasoconstriction]]], in Aorta (PMID 18801486)

Compound: quercetin 3'-sulfate (MeSH C531389)
